ZFP91 (zinc finger protein 91 homolog (mouse))
Signalling relations curated in SPIKE. Organism: Homo sapiens.

Upstream: ATR regulates (effect not stated) ZFP91 by phosphorylation. QIN [Mu 2007, PMID 17478428]
Interacts with: RNPS1 (Y2H) [PMID 17145710]